NRIP1 (nuclear receptor interacting protein 1)
Signalling relations curated in SPIKE. Organism: Homo sapiens.

- Upstream: SUMO ligases activates (+) NRIP1 by sumoylation [Rytinki 2008, PMID 18211901]
- Interacts with: NR1H3 (IP) [PMID 16189514]; LDOC1 (IP) [PMID 16189514]; TNFRSF14 (IP) [PMID 16189514]; CARM1 (IP) [PMID 17053781]; PPARA (IP) [PMID 16189514]; PRMT1 (IP) [PMID 17053781]; PPARG (IP) [PMID 9626662, 16189514]; NR3C1 (IP) [PMID 16189514]; CCDC85B (Y2H) [PMID 16189514]; NR5A1 (IP) [PMID 16189514]; RXRA (IP) [PMID 16189514]; RXRB (IP) [PMID 16189514]; RARG [PMID 12403842]; RARB [PMID 12403842]; RARA (IP) [PMID 12403842, 16713569, 17641689]; DNMT1 (IP) [PMID 17972916]; HDAC1 (IP) [PMID 16189514]; HDAC3 (IP) [PMID 17053781]; CTBP1 (IP) [PMID 16713569]; CEP70 (Y2H) [PMID 16189514, 17145710]; CTBP2 (IP) [PMID 16189514, 16713569]; TEX11 (IP) [PMID 16189514, 16713569]; CSE1L (IP) [PMID 17053781]; AR [PMID 16527872]; TRAF2 (IP) [PMID 16189514, 16713569]